3-deoxy-D-manno-octulosonate biosynthesis in Salmonella agona (strain SL483)

Class: Carbohydrate biosynthesis

Sub-pathway: 3-deoxy-D-manno-octulosonate from D-ribulose 5-phosphate
Step 2 of 3: 2-dehydro-3-deoxyphosphooctonate aldolase, gene kdsA (SeAg_B1367), UniProt B5F4I0, EC 2.5.1.55
  D-arabinose 5-phosphate + phosphoenolpyruvate + H2O = 3-deoxy-alpha-D-manno-2-octulosonate-8-phosphate + phosphate [RHEA:14053]
  Location: Cytoplasm
  Evidence for the pathway: by sequence model
